Valine, leucine and isoleucine degradation in Pseudomonas putida
Subsystem of Taffi2014 - Extension of metabolic reconstruction of Pseudomonas putida KT2440 with aerobic pathway of PCBs degradation (BioModels MODEL1407250000), a genome-scale metabolic model of Pseudomonas putida. It holds 18 reactions and 9 genes.

1. isoleucine transaminase, EC 2.6.1.42
   2-Oxoglutarate + L-Isoleucine <-> (S)-3-Methyl-2-oxopentanoate + L-Glutamate  (cytoplasm)
   Genes: PP_3511
   Evidence: PMID 773366

2. 2-oxoisovalerate dehydrogenase (acylating; 3-methyl-2-oxopentanoate), EC 1.2.1.25
   (S)-3-Methyl-2-oxopentanoate + Coenzyme A + Nicotinamide adenine dinucleotide -> 2-Methylbutanoyl-CoA + CO2 + Nicotinamide adenine dinucleotide - reduced  (cytoplasm)
   Genes: (PP_4403) and (PP_4404) and (PP_4401 and PP_4402)
   Evidence: PMID 3549697, 2917566

3. acyl-CoA dehydrogenase 2-Methyl-butanoyl-CoA, EC 1.3.99.2
   2-Methylbutanoyl-CoA + Flavin adenine dinucleotide oxidized -> trans-2-Methylbut-2-enoyl-CoA + Flavin adenine dinucleotide reduced  (cytoplasm)
   Evidence: PMID 773366

4. 2-Methylprop-2-enoyl-CoA (2-Methylbut-2-enoyl-CoA), EC 4.2.1.17
   trans-2-Methylbut-2-enoyl-CoA + H2O -> (S)-3-Hydroxy-2-methylbutyryl-CoA  (cytoplasm)
   Evidence: PMID 4150713, 773366

5. 3-hydroxyacyl-CoA dehydrogenase (2-Methylacetoacetyl-CoA), EC 1.1.1.35
   (S)-3-Hydroxy-2-methylbutyryl-CoA + Nicotinamide adenine dinucleotide <-> 2-Methyl-3-acetoacetyl-CoA + H+ + Nicotinamide adenine dinucleotide - reduced  (cytoplasm)
   Evidence: PMID 4150713, 773366

6. 2-Methylacetyl-CoA thiolase, EC 2.3.1.16
   2-Methyl-3-acetoacetyl-CoA + Coenzyme A -> Acetyl-CoA + Propanoyl-CoA  (cytoplasm)
   Evidence: PMID 4150713, 773366

7. leucine transaminase, EC 2.6.1.6
   2-Oxoglutarate + L-Leucine <-> 4-Methyl-2-oxopentanoate + L-Glutamate  (cytoplasm)
   Genes: PP_3511
   Evidence: PMID 773366

8. 2-oxoisovalerate dehydrogenase (acylating; 4-methyl-2-oxopentaoate), EC 1.2.1.25
   4-Methyl-2-oxopentanoate + Coenzyme A + Nicotinamide adenine dinucleotide <-> CO2 + Isovaleryl-CoA + Nicotinamide adenine dinucleotide - reduced  (cytoplasm)
   Genes: (PP_4403) and (PP_4404) and (PP_4401 and PP_4402)
   Evidence: PMID 3549697, 2917566

9. 3-Methylbutanoyl-CoA:(acceptor) 2,3-oxidoreductase, EC 1.3.99.10
   Flavin adenine dinucleotide oxidized + Isovaleryl-CoA -> 3-Methylbut-2-enoyl-CoA + Flavin adenine dinucleotide reduced  (cytoplasm)
   Genes: PP_4064
   Evidence: PMID 773366

10. methylcrotonoyl-CoA carboxylase, EC 6.4.1.4
   3-Methylbut-2-enoyl-CoA + ATP + Bicarbonate -> 3-Methylglutaconyl-CoA + ADP + H+ + Phosphate  (cytoplasm)
   Evidence: PMID 773366, 4150714

11. methylglutaconyl-CoA hydratase, EC 4.2.1.18
   3-Methylglutaconyl-CoA + H2O -> Hydroxymethylglutaryl-CoA  (cytoplasm)
   Evidence: PMID 773366, 4150714

12. valine transaminase, EC 2.6.1.42
   2-Oxoglutarate + L-Valine <-> 3-Methyl-2-oxobutanoate + L-Glutamate  (cytoplasm)
   Genes: PP_3511
   Evidence: PMID 773366

13. 2-oxoisovalerate dehydrogenase (acylating; 3-methyl-2-oxobutanoate), EC 1.2.1.25
   3-Methyl-2-oxobutanoate + Coenzyme A + Nicotinamide adenine dinucleotide -> CO2 + Isobutyryl-CoA + Nicotinamide adenine dinucleotide - reduced  (cytoplasm)
   Genes: (PP_4403) and (PP_4404) and (PP_4401 and PP_4402)
   Evidence: PMID 3549697, 2917566

14. acyl-CoA dehydrogenase (Isobutiryl-CoA), EC 1.3.99.2
   2 Isobutyryl-CoA + O2 -> 2 2-Methylprop-2-enoyl-CoA + 2 H2O  (cytoplasm)
   Evidence: PMID 773366

15. 3-hydroxyacyl-CoA dehydratase (3-hydroxyisobutyryl-CoA) (mitochondria), EC 4.2.1.17
   2-Methylprop-2-enoyl-CoA + H2O -> (S)-3-Hydroxyisobutyryl-CoA  (cytoplasm)
   Evidence: PMID 773366, 4633993

16. 3-hydroxyisobutyryl-CoA hydrolase, EC 3.1.2.4
   (S)-3-Hydroxyisobutyryl-CoA + H2O -> 3-Hydroxy-2-methylpropanoate + Coenzyme A + H+  (cytoplasm)
   Evidence: PMID 773366, 4633993

17. 3-hydroxyisobutyrate dehydrogenase, EC 1.1.1.31
   3-Hydroxy-2-methylpropanoate + Nicotinamide adenine dinucleotide -> H+ + (S)-Methylmalonate semialdehyde + Nicotinamide adenine dinucleotide - reduced  (cytoplasm)
   Genes: PP_4666
   Evidence: PMID 12729017, 1339433

18. (S)-Methylmalonate semialdehyde:NAD+ oxidoreductase (CoA-propanoylating), EC 1.2.1.27
   Coenzyme A + (S)-Methylmalonate semialdehyde + Nicotinamide adenine dinucleotide -> CO2 + Nicotinamide adenine dinucleotide - reduced + Propanoyl-CoA  (cytoplasm)
   Genes: (PP_4667) or (PP_0597)
   Evidence: PMID 1339433

Genes: PP_4666, PP_3511, PP_4064, PP_4667, PP_0597, PP_4403, PP_4404, PP_4401, PP_4402